HMGCLL1
Organism: Homo sapiens
Identifier: Q8TB92
Protein name: 3-hydroxy-3-methylglutaryl-CoA lyase, cytoplasmic

Regulation collected from pathway and interaction resources:
1. AR (Androgen receptor) regulates transcription of HMGCLL1 [HTRIdb; PMID 20610535]

Intercellular roles and location: intracellular